ahcyl1 (ZFIN:ZDB-GENE-021206-7)
GO-CAM causal activity model. Organism: Danio rerio.

Annotated activities:
- ahcyl1 acts causally upstream of or within dorsal/ventral pattern formation [PMID 16754674]